TUBA3E: pathway-derived functional interactions
Reactome functional interaction network. Organism: Homo sapiens.

- TUBA3E is functionally linked, without direction, to [same complex, shared input] TBCB, TBCC, TBCD, TBCE, TUBB1, TUBB2A, TUBB2B, TUBB3, TUBB4A, TUBB4B, TUBB6.
- TUBA3E is functionally linked, without direction, to [same complex] CCT2, CCT3, CCT4, CCT5, CCT6A, CCT7, CCT8, TCP1.